GIM4 (SGD:S000000729)
GO-CAM causal activity model. Organism: Saccharomyces cerevisiae S288C.

Annotated activities:
- GIM4 acts in tubulin complex assembly [PMID 9463374]
- GIM4 has tubulin binding [PMID 9463374]
Other statements:
- GIM4 (located in cytoplasm) [PMID 9463374]
- GIM4 (part of prefoldin complex) [PMID 9463374]